aristolochic acid II
Homo sapiens, Comparative Toxicogenomics Database, MeSH C042310

Interactions in context:
- [aristolochic acid I co-treated with aristolochic acid II] results in increased expression of ACTA2 mRNA (PMID 25663515)
- BMP7 protein inhibits the reaction [[aristolochic acid I co-treated with aristolochic acid II] results in increased expression of CTNNB1 protein] (PMID 25663515)
- BMP7 protein inhibits the reaction [[aristolochic acid I co-treated with aristolochic acid II] results in increased expression of VIM protein] (PMID 25663515)
- BMP7 protein promotes the reaction [[aristolochic acid I co-treated with aristolochic acid II] results in increased expression of VIM protein] (PMID 25663515)
- [aristolochic acid I co-treated with aristolochic acid II] results in decreased expression of CDH1 mRNA (PMID 25663515)
- [aristolochic acid I co-treated with aristolochic acid II] results in decreased expression of CTNNB1 protein (PMID 25663515)
- [aristolochic acid I co-treated with aristolochic acid II] results in increased secretion of FN1 protein (PMID 25663515)
- [aristolochic acid I co-treated with aristolochic acid II] results in increased secretion of IL6 protein (PMID 25663515)
- [aristolochic acid I co-treated with aristolochic acid II] results in decreased expression of PRKAA1 mRNA (PMID 32119997)
- [aristolochic acid I co-treated with aristolochic acid II] results in increased expression of VIM protein (PMID 25663515)

Effects on cell and tissue processes:
- [aristolochic acid I co-treated with aristolochic acid II] affects cell volume homeostasis, in Kidney Tubules, Proximal, Cell Line, Transformed (PMID 25663515)
- 1,2-bis(2-aminophenoxy)ethane N,N,N',N'-tetraacetic acid acetoxymethyl ester inhibits the reaction [[aristolochic acid I co-treated with aristolochic acid II] results in increased negative regulation of cell population proliferation], in Endothelial Cells, Hybrid Cells (PMID 32119997)
- 2-aminoethoxydiphenyl borate inhibits the reaction [[aristolochic acid I co-treated with aristolochic acid II] results in increased negative regulation of cell population proliferation], in Endothelial Cells, Hybrid Cells (PMID 32119997)
- Acetylcysteine inhibits the reaction [[aristolochic acid I co-treated with aristolochic acid II] results in increased negative regulation of cell population proliferation], in Endothelial Cells, Hybrid Cells (PMID 32119997)
- AICA ribonucleotide inhibits the reaction [[aristolochic acid I co-treated with aristolochic acid II] results in increased negative regulation of cell population proliferation], in Endothelial Cells, Hybrid Cells (PMID 32119997)
- [aristolochic acid I co-treated with aristolochic acid II] results in increased negative regulation of cell population proliferation, in Endothelial Cells, Hybrid Cells (PMID 32119997)
- AICA ribonucleotide inhibits the reaction [[aristolochic acid I co-treated with aristolochic acid II] results in increased positive regulation of cytosolic calcium ion concentration], in Endothelial Cells, Hybrid Cells (PMID 32119997)
- [aristolochic acid I co-treated with aristolochic acid II] results in increased positive regulation of cytosolic calcium ion concentration, in Endothelial Cells, Hybrid Cells (PMID 32119997)
- Acetylcysteine promotes the reaction [[aristolochic acid I co-treated with aristolochic acid II] results in increased positive regulation of reactive oxygen species biosynthetic process], in Endothelial Cells, Hybrid Cells (PMID 32119997)
- [aristolochic acid I co-treated with aristolochic acid II] results in increased positive regulation of reactive oxygen species biosynthetic process, in Endothelial Cells, Hybrid Cells (PMID 32119997)
- Acetylcysteine inhibits the reaction [[aristolochic acid I co-treated with aristolochic acid II] results in increased positive regulation of superoxide dismutase activity], in Endothelial Cells, Hybrid Cells (PMID 32119997)
- [aristolochic acid I co-treated with aristolochic acid II] results in increased positive regulation of superoxide dismutase activity, in Endothelial Cells, Hybrid Cells (PMID 32119997)
